Organism: Streptomyces griseus subsp. griseus NBRC 13350
Source: RegPrecise 3
Regulator type: Transcription factor
Size: 6 genes in 2 operons
Method: comparative genomics reconstruction; positions are relative to the first gene's start codon

Regulated operons:
Operon nikA-nikB-nikC-nikD-nikE
  Site: ATTGCACACTGTTCGCAAT at -51 (score 5.1)
  nikA (SGR_498): Nickel ABC transporter, periplasmic nickel-binding protein nikA2 (TC 3.A.1.5.3)
  nikB (SGR_497): Nickel ABC transporter, inner membrane component nikB
  nikC (SGR_496): Nickel ABC transporter, inner membrane component nikC
  nikD (SGR_495): Nickel ABC transporter, ATP-binding protein component nikD
  nikE (SGR_494): Nickel ABC transporter, ATP-binding protein component nikE
Operon sodF
  Site: CTTGCATATAGCTTGCAAT at -60 (score 5.2)
  sodF (SGR_4906): Superoxide dismutase [Fe-Zn] (EC 1.15.1.1), nickel-independent isozyme

Regulon: Nur regulon
Biological process: Nickel homeostasis
Effector: Nickel ion, (Ni2+)
Regulator family: FUR
Regulator locus tag: SGR_3971
Regulog: Nur - Streptomycetaceae
